Dikicioglu2018 - Genome-scale metabolic model of Saccharomyces cerevisiae including comprehensive iron metabolism network (BioModels MODEL1709260000): Transport reactions (part 7 of 8)
Organism: Saccharomyces cerevisiae S288C
1308 reactions and 234 genes.
The model assigns no subsystems; reactions are grouped by the KEGG pathway of their KEGG reaction, so a group may be only a fragment of its pathway.

- triglyceride (1-18:0, 2-16:1, 3-18:1) [endoplasmic reticulum membrane] ⇌ triglyceride (1-18:0, 2-16:1, 3-18:1) [lipid particle]. TAG (1-18:0, 2-16:1, 3-18:1) transport, ER membrane-lipid particle, no gene assigned.
- triglyceride (1-18:1, 2-16:1, 3-16:0) [endoplasmic reticulum membrane] ⇌ triglyceride (1-18:1, 2-16:1, 3-16:0) [lipid particle]. TAG (1-18:1, 2-16:1, 3-16:0) transport, ER membrane-lipid particle, no gene assigned.
- triglyceride (1-18:1, 2-16:1, 3-16:1) [endoplasmic reticulum membrane] ⇌ triglyceride (1-18:1, 2-16:1, 3-16:1) [lipid particle]. TAG (1-18:1, 2-16:1, 3-16:1) transport, ER membrane-lipid particle, no gene assigned.
- triglyceride (1-18:1, 2-16:1, 3-18:0) [endoplasmic reticulum membrane] ⇌ triglyceride (1-18:1, 2-16:1, 3-18:0) [lipid particle]. TAG (1-18:1, 2-16:1, 3-18:0) transport, ER membrane-lipid particle, no gene assigned.
- triglyceride (1-18:1, 2-16:1, 3-18:1) [endoplasmic reticulum membrane] ⇌ triglyceride (1-18:1, 2-16:1, 3-18:1) [lipid particle]. TAG (1-18:1, 2-16:1, 3-18:1) transport, ER membrane-lipid particle, no gene assigned.
- triglyceride (1-16:0, 2-18:1, 3-16:0) [endoplasmic reticulum membrane] ⇌ triglyceride (1-16:0, 2-18:1, 3-16:0) [lipid particle]. TAG (1-16:0, 2-18:1, 3-16:0) transport, ER membrane-lipid particle, no gene assigned.
- triglyceride (1-16:0, 2-18:1, 3-16:1) [endoplasmic reticulum membrane] ⇌ triglyceride (1-16:0, 2-18:1, 3-16:1) [lipid particle]. TAG (1-16:0, 2-18:1, 3-16:1) transport, ER membrane-lipid particle, no gene assigned.
- triglyceride (1-16:0, 2-18:1, 3-18:0) [endoplasmic reticulum membrane] ⇌ triglyceride (1-16:0, 2-18:1, 3-18:0) [lipid particle]. TAG (1-16:0, 2-18:1, 3-18:0) transport, ER membrane-lipid particle, no gene assigned.
- triglyceride (1-16:0, 2-18:1, 3-18:1) [endoplasmic reticulum membrane] ⇌ triglyceride (1-16:0, 2-18:1, 3-18:1) [lipid particle]. TAG (1-16:0, 2-18:1, 3-18:1) transport, ER membrane-lipid particle, no gene assigned.
- triglyceride (1-16:1, 2-18:1, 3-16:0) [endoplasmic reticulum membrane] ⇌ triglyceride (1-16:1, 2-18:1, 3-16:0) [lipid particle]. TAG (1-16:1, 2-18:1, 3-16:0) transport, ER membrane-lipid particle, no gene assigned.
- triglyceride (1-16:1, 2-18:1, 3-16:1) [endoplasmic reticulum membrane] ⇌ triglyceride (1-16:1, 2-18:1, 3-16:1) [lipid particle]. TAG (1-16:1, 2-18:1, 3-16:1) transport, ER membrane-lipid particle, no gene assigned.
- triglyceride (1-16:1, 2-18:1, 3-18:0) [endoplasmic reticulum membrane] ⇌ triglyceride (1-16:1, 2-18:1, 3-18:0) [lipid particle]. TAG (1-16:1, 2-18:1, 3-18:0) transport, ER membrane-lipid particle, no gene assigned.
- triglyceride (1-16:1, 2-18:1, 3-18:1) [endoplasmic reticulum membrane] ⇌ triglyceride (1-16:1, 2-18:1, 3-18:1) [lipid particle]. TAG (1-16:1, 2-18:1, 3-18:1) transport, ER membrane-lipid particle, no gene assigned.
- triglyceride (1-18:0, 2-18:1, 3-16:0) [endoplasmic reticulum membrane] ⇌ triglyceride (1-18:0, 2-18:1, 3-16:0) [lipid particle]. TAG (1-18:0, 2-18:1, 3-16:0) transport, ER membrane-lipid particle, no gene assigned.
- triglyceride (1-18:0, 2-18:1, 3-16:1) [endoplasmic reticulum membrane] ⇌ triglyceride (1-18:0, 2-18:1, 3-16:1) [lipid particle]. TAG (1-18:0, 2-18:1, 3-16:1) transport, ER membrane-lipid particle, no gene assigned.
- triglyceride (1-18:0, 2-18:1, 3-18:0) [endoplasmic reticulum membrane] ⇌ triglyceride (1-18:0, 2-18:1, 3-18:0) [lipid particle]. TAG (1-18:0, 2-18:1, 3-18:0) transport, ER membrane-lipid particle, no gene assigned.
- triglyceride (1-18:0, 2-18:1, 3-18:1) [endoplasmic reticulum membrane] ⇌ triglyceride (1-18:0, 2-18:1, 3-18:1) [lipid particle]. TAG (1-18:0, 2-18:1, 3-18:1) transport, ER membrane-lipid particle, no gene assigned.
- triglyceride (1-18:1, 2-18:1, 3-16:0) [endoplasmic reticulum membrane] ⇌ triglyceride (1-18:1, 2-18:1, 3-16:0) [lipid particle]. TAG (1-18:1, 2-18:1, 3-16:0) transport, ER membrane-lipid particle, no gene assigned.
- triglyceride (1-18:1, 2-18:1, 3-16:1) [endoplasmic reticulum membrane] ⇌ triglyceride (1-18:1, 2-18:1, 3-16:1) [lipid particle]. TAG (1-18:1, 2-18:1, 3-16:1) transport, ER membrane-lipid particle, no gene assigned.
- triglyceride (1-18:1, 2-18:1, 3-18:0) [endoplasmic reticulum membrane] ⇌ triglyceride (1-18:1, 2-18:1, 3-18:0) [lipid particle]. TAG (1-18:1, 2-18:1, 3-18:0) transport, ER membrane-lipid particle, no gene assigned.
- triglyceride (1-18:1, 2-18:1, 3-18:1) [endoplasmic reticulum membrane] ⇌ triglyceride (1-18:1, 2-18:1, 3-18:1) [lipid particle]. TAG (1-18:1, 2-18:1, 3-18:1) transport, ER membrane-lipid particle, no gene assigned.
- ergosteryl palmitoleate [endoplasmic reticulum membrane] ⇌ ergosteryl palmitoleate [lipid particle]. ergosteryl palmitoleate transport, ER membrane-lipid particle, no gene assigned.
- ergosteryl oleate [endoplasmic reticulum membrane] ⇌ ergosteryl oleate [lipid particle]. ergosteryl oleate transport, ER membrane-lipid particle, no gene assigned.
- episteryl palmitoleate [endoplasmic reticulum membrane] ⇌ episteryl palmitoleate [lipid particle]. episteryl palmitoleate transport, ER membrane-lipid particle, no gene assigned.
- episteryl oleate [endoplasmic reticulum membrane] ⇌ episteryl oleate [lipid particle]. episteryl oleate transport, ER membrane-lipid particle, no gene assigned.
- fecosteryl palmitoleate [endoplasmic reticulum membrane] ⇌ fecosteryl palmitoleate [lipid particle]. fecosteryl palmitoleate transport, ER membrane-lipid particle, no gene assigned.
- fecosteryl oleate [endoplasmic reticulum membrane] ⇌ fecosteryl oleate [lipid particle]. fecosteryl oleate transport, ER membrane-lipid particle, no gene assigned.
- lanosteryl palmitoleate [endoplasmic reticulum membrane] ⇌ lanosteryl palmitoleate [lipid particle]. lanosteryl palmitoleate transport, ER membrane-lipid particle, no gene assigned.
- lanosteryl oleate [endoplasmic reticulum membrane] ⇌ lanosteryl oleate [lipid particle]. lanosteryl oleate transport, ER membrane-lipid particle, no gene assigned.
- zymosteryl palmitoleate [endoplasmic reticulum membrane] ⇌ zymosteryl palmitoleate [lipid particle]. zymosteryl palmitoleate transport, ER membrane-lipid particle, no gene assigned.
- zymosteryl oleate [endoplasmic reticulum membrane] ⇌ zymosteryl oleate [lipid particle]. zymosteryl oleate transport, ER membrane-lipid particle, no gene assigned.
- phosphatidylcholine (1-16:0, 2-16:1) [endoplasmic reticulum membrane] ⇌ phosphatidylcholine (1-16:0, 2-16:1) [lipid particle]. phosphatidylcholine (1-16:0, 2-16:1) transport, ER membrane-lipid particle, no gene assigned.
- phosphatidylcholine (1-16:1, 2-16:1) [endoplasmic reticulum membrane] ⇌ phosphatidylcholine (1-16:1, 2-16:1) [lipid particle]. phosphatidylcholine (1-16:1, 2-16:1) transport, ER membrane-lipid particle, no gene assigned.
- phosphatidylcholine (1-18:0, 2-16:1) [endoplasmic reticulum membrane] ⇌ phosphatidylcholine (1-18:0, 2-16:1) [lipid particle]. phosphatidylcholine (1-18:0, 2-16:1) transport, ER membrane-lipid particle, no gene assigned.
- phosphatidylcholine (1-18:1, 2-16:1) [endoplasmic reticulum membrane] ⇌ phosphatidylcholine (1-18:1, 2-16:1) [lipid particle]. phosphatidylcholine (1-18:1, 2-16:1) transport, ER membrane-lipid particle, no gene assigned.
- phosphatidylcholine (1-16:0, 2-18:1) [endoplasmic reticulum membrane] ⇌ phosphatidylcholine (1-16:0, 2-18:1) [lipid particle]. phosphatidylcholine (1-16:0, 2-18:1) transport, ER membrane-lipid particle, no gene assigned.
- phosphatidylcholine (1-16:1, 2-18:1) [endoplasmic reticulum membrane] ⇌ phosphatidylcholine (1-16:1, 2-18:1) [lipid particle]. phosphatidylcholine (1-16:1, 2-18:1) transport, ER membrane-lipid particle, no gene assigned.
- phosphatidylcholine (1-18:0, 2-18:1) [endoplasmic reticulum membrane] ⇌ phosphatidylcholine (1-18:0, 2-18:1) [lipid particle]. phosphatidylcholine (1-18:0, 2-18:1) transport, ER membrane-lipid particle, no gene assigned.
- phosphatidylcholine (1-18:1, 2-18:1) [endoplasmic reticulum membrane] ⇌ phosphatidylcholine (1-18:1, 2-18:1) [lipid particle]. phosphatidylcholine (1-18:1, 2-18:1) transport, ER membrane-lipid particle, no gene assigned.
- 1-acylglycerophosphocholine (16:0) [endoplasmic reticulum membrane] ⇌ 1-acylglycerophosphocholine (16:0) [lipid particle]. 1-acylglycerophosphocholine (16:0) transport, ER membrane-lipid particle, no gene assigned.
- 1-acylglycerophosphocholine (16:1) [endoplasmic reticulum membrane] ⇌ 1-acylglycerophosphocholine (16:1) [lipid particle]. 1-acylglycerophosphocholine (16:1) transport, ER membrane-lipid particle, no gene assigned.
- 1-acylglycerophosphocholine (18:0) [endoplasmic reticulum membrane] ⇌ 1-acylglycerophosphocholine (18:0) [lipid particle]. 1-acylglycerophosphocholine (18:0) transport, ER membrane-lipid particle, no gene assigned.
- 1-acylglycerophosphocholine (18:1) [endoplasmic reticulum membrane] ⇌ 1-acylglycerophosphocholine (18:1) [lipid particle]. 1-acylglycerophosphocholine (18:1) transport, ER membrane-lipid particle, no gene assigned.
- 1-acylglycerophosphoethanolamine (16:0) [endoplasmic reticulum membrane] ⇌ 1-acylglycerophosphoethanolamine (16:0) [lipid particle]. 1-acylglycerophosphoethanolamine (16:0) transport, ER membrane-lipid particle, no gene assigned.
- 1-acylglycerophosphoethanolamine (16:1) [endoplasmic reticulum membrane] ⇌ 1-acylglycerophosphoethanolamine (16:1) [lipid particle]. 1-acylglycerophosphoethanolamine (16:1) transport, ER membrane-lipid particle, no gene assigned.
- 1-acylglycerophosphoethanolamine (18:0) [endoplasmic reticulum membrane] ⇌ 1-acylglycerophosphoethanolamine (18:0) [lipid particle]. 1-acylglycerophosphoethanolamine (18:0) transport, ER membrane-lipid particle, no gene assigned.
- 1-acylglycerophosphoethanolamine (18:1) [endoplasmic reticulum membrane] ⇌ 1-acylglycerophosphoethanolamine (18:1) [lipid particle]. 1-acylglycerophosphoethanolamine (18:1) transport, ER membrane-lipid particle, no gene assigned.
- phosphatidate (1-16:0, 2-18:1) [lipid particle] ⇌ phosphatidate (1-16:0, 2-18:1) [endoplasmic reticulum membrane]. phosphatidate (1-16:0, 2-18:1) transport, lipid particle-ER membrane, no gene assigned.
- phosphatidate (1-16:0, 2-18:1) [endoplasmic reticulum membrane] ⇌ phosphatidate (1-16:0, 2-18:1) [mitochondrial membrane]. phosphatidate (1-16:0, 2-18:1) transport, ER membrane-mitochondrial membrane, no gene assigned.
- phosphatidate (1-16:0, 2-18:1) [endoplasmic reticulum membrane] ⇌ phosphatidate (1-16:0, 2-18:1) [Golgi membrane]. phosphatidate (1-16:0, 2-18:1) transport, ER membrane-Golgi membrane, no gene assigned.
- phosphatidate (1-16:0, 2-18:1) [endoplasmic reticulum membrane] ⇌ phosphatidate (1-16:0, 2-18:1) [vacuolar membrane]. phosphatidate (1-16:0, 2-18:1) transport, ER membrane-vacuolar membrane, no gene assigned.
- phosphatidate (1-16:0, 2-18:1) [cell envelope] ⇌ phosphatidate (1-16:0, 2-18:1) [endoplasmic reticulum membrane]. phosphatidate (1-16:0, 2-18:1) transport, cell envelope-ER membrane, no gene assigned.
- phosphatidate (1-16:1, 2-18:1) [lipid particle] ⇌ phosphatidate (1-16:1, 2-18:1) [endoplasmic reticulum membrane]. phosphatidate (1-16:1, 2-18:1) transport, lipid particle-ER membrane, no gene assigned.
- phosphatidate (1-16:1, 2-18:1) [endoplasmic reticulum membrane] ⇌ phosphatidate (1-16:1, 2-18:1) [mitochondrial membrane]. phosphatidate (1-16:1, 2-18:1) transport, ER membrane-mitochondrial membrane, no gene assigned.
- phosphatidate (1-16:1, 2-18:1) [endoplasmic reticulum membrane] ⇌ phosphatidate (1-16:1, 2-18:1) [Golgi membrane]. phosphatidate (1-16:1, 2-18:1) transport, ER membrane-Golgi membrane, no gene assigned.
- phosphatidate (1-16:1, 2-18:1) [endoplasmic reticulum membrane] ⇌ phosphatidate (1-16:1, 2-18:1) [vacuolar membrane]. phosphatidate (1-16:1, 2-18:1) transport, ER membrane-vacuolar membrane, no gene assigned.
- phosphatidate (1-16:1, 2-18:1) [cell envelope] ⇌ phosphatidate (1-16:1, 2-18:1) [endoplasmic reticulum membrane]. phosphatidate (1-16:1, 2-18:1) transport, cell envelope-ER membrane, no gene assigned.
- phosphatidate (1-18:0, 2-18:1) [lipid particle] ⇌ phosphatidate (1-18:0, 2-18:1) [endoplasmic reticulum membrane]. phosphatidate (1-18:0, 2-18:1) transport, lipid particle-ER membrane, no gene assigned.
- phosphatidate (1-18:0, 2-18:1) [endoplasmic reticulum membrane] ⇌ phosphatidate (1-18:0, 2-18:1) [Golgi membrane]. phosphatidate (1-18:0, 2-18:1) transport, ER membrane-Golgi membrane, no gene assigned.
- phosphatidate (1-18:0, 2-18:1) [endoplasmic reticulum membrane] ⇌ phosphatidate (1-18:0, 2-18:1) [vacuolar membrane]. phosphatidate (1-18:0, 2-18:1) transport, ER membrane-vacuolar membrane, no gene assigned.
- phosphatidate (1-18:0, 2-18:1) [cell envelope] ⇌ phosphatidate (1-18:0, 2-18:1) [endoplasmic reticulum membrane]. phosphatidate (1-18:0, 2-18:1) transport, cell envelope-ER membrane, no gene assigned.
- phosphatidate (1-18:1, 2-18:1) [lipid particle] ⇌ phosphatidate (1-18:1, 2-18:1) [endoplasmic reticulum membrane]. phosphatidate (1-18:1, 2-18:1) transport, lipid particle-ER membrane, no gene assigned.
- phosphatidate (1-18:1, 2-18:1) [endoplasmic reticulum membrane] ⇌ phosphatidate (1-18:1, 2-18:1) [Golgi membrane]. phosphatidate (1-18:1, 2-18:1) transport, ER membrane-Golgi membrane, no gene assigned.
- phosphatidate (1-18:1, 2-18:1) [endoplasmic reticulum membrane] ⇌ phosphatidate (1-18:1, 2-18:1) [vacuolar membrane]. phosphatidate (1-18:1, 2-18:1) transport, ER membrane-vacuolar membrane, no gene assigned.
- phosphatidate (1-18:1, 2-18:1) [cell envelope] ⇌ phosphatidate (1-18:1, 2-18:1) [endoplasmic reticulum membrane]. phosphatidate (1-18:1, 2-18:1) transport, cell envelope-ER membrane, no gene assigned.
- phosphatidyl-L-serine (1-16:0, 2-16:1) [endoplasmic reticulum membrane] ⇌ phosphatidyl-L-serine (1-16:0, 2-16:1) [mitochondrial membrane]. phosphatidyl-L-serine (1-16:0, 2-16:1) transport, ER membrane-mitochondrial membrane, no gene assigned.
- phosphatidyl-L-serine (1-16:1, 2-16:1) [endoplasmic reticulum membrane] ⇌ phosphatidyl-L-serine (1-16:1, 2-16:1) [mitochondrial membrane]. phosphatidyl-L-serine (1-16:1, 2-16:1) transport, ER membrane-mitochondrial membrane, no gene assigned.
- phosphatidyl-L-serine (1-18:0, 2-16:1) [endoplasmic reticulum membrane] ⇌ phosphatidyl-L-serine (1-18:0, 2-16:1) [mitochondrial membrane]. phosphatidyl-L-serine (1-18:0, 2-16:1) transport, ER membrane-mitochondrial membrane, no gene assigned.
- phosphatidyl-L-serine (1-18:1, 2-16:1) [endoplasmic reticulum membrane] ⇌ phosphatidyl-L-serine (1-18:1, 2-16:1) [mitochondrial membrane]. phosphatidyl-L-serine (1-18:1, 2-16:1) transport, ER membrane-mitochondrial membrane, no gene assigned.
- phosphatidyl-L-serine (1-16:0, 2-18:1) [endoplasmic reticulum membrane] ⇌ phosphatidyl-L-serine (1-16:0, 2-18:1) [mitochondrial membrane]. phosphatidyl-L-serine (1-16:0, 2-18:1) transport, ER membrane-mitochondrial membrane, no gene assigned.
- phosphatidyl-L-serine (1-16:1, 2-18:1) [endoplasmic reticulum membrane] ⇌ phosphatidyl-L-serine (1-16:1, 2-18:1) [mitochondrial membrane]. phosphatidyl-L-serine (1-16:1, 2-18:1) transport, ER membrane-mitochondrial membrane, no gene assigned.
- phosphatidyl-L-serine (1-18:0, 2-18:1) [endoplasmic reticulum membrane] ⇌ phosphatidyl-L-serine (1-18:0, 2-18:1) [mitochondrial membrane]. phosphatidyl-L-serine (1-18:0, 2-18:1) transport, ER membrane-mitochondrial membrane, no gene assigned.
- phosphatidyl-L-serine (1-18:1, 2-18:1) [endoplasmic reticulum membrane] ⇌ phosphatidyl-L-serine (1-18:1, 2-18:1) [mitochondrial membrane]. phosphatidyl-L-serine (1-18:1, 2-18:1) transport, ER membrane-mitochondrial membrane, no gene assigned.
- phosphatidylethanolamine (1-16:0, 2-16:1) [mitochondrial membrane] ⇌ phosphatidylethanolamine (1-16:0, 2-16:1) [endoplasmic reticulum membrane]. phosphatidylethanolamine (1-16:0, 2-16:1) transport, mitochondrial membrane-ER membrane, no gene assigned.
- phosphatidylethanolamine (1-16:0, 2-16:1) [endoplasmic reticulum membrane] ⇌ phosphatidylethanolamine (1-16:0, 2-16:1) [lipid particle]. phosphatidylethanolamine (1-16:0, 2-16:1) transport, ER membrane-lipid particle, no gene assigned.
- phosphatidylethanolamine (1-16:0, 2-16:1) [Golgi membrane] ⇌ phosphatidylethanolamine (1-16:0, 2-16:1) [endoplasmic reticulum membrane]. phosphatidylethanolamine (1-16:0, 2-16:1) transport, Golgi membrane-ER membrane, no gene assigned.
- phosphatidylethanolamine (1-16:0, 2-16:1) [vacuolar membrane] ⇌ phosphatidylethanolamine (1-16:0, 2-16:1) [endoplasmic reticulum membrane]. phosphatidylethanolamine (1-16:0, 2-16:1) transport, vacuolar membrane-ER membrane, no gene assigned.
- phosphatidylethanolamine (1-16:0, 2-16:1) [endoplasmic reticulum membrane] ⇌ phosphatidylethanolamine (1-16:0, 2-16:1) [cell envelope]. phosphatidylethanolamine (1-16:0, 2-16:1) transport, ER membrane-cell envelope, no gene assigned.
- phosphatidylethanolamine (1-16:1, 2-16:1) [mitochondrial membrane] ⇌ phosphatidylethanolamine (1-16:1, 2-16:1) [endoplasmic reticulum membrane]. phosphatidylethanolamine (1-16:1, 2-16:1) transport, mitochondrial membrane-ER membrane, no gene assigned.
- phosphatidylethanolamine (1-16:1, 2-16:1) [endoplasmic reticulum membrane] ⇌ phosphatidylethanolamine (1-16:1, 2-16:1) [lipid particle]. phosphatidylethanolamine (1-16:1, 2-16:1) transport, ER membrane-lipid particle, no gene assigned.
- phosphatidylethanolamine (1-16:1, 2-16:1) [Golgi membrane] ⇌ phosphatidylethanolamine (1-16:1, 2-16:1) [endoplasmic reticulum membrane]. phosphatidylethanolamine (1-16:1, 2-16:1) transport, Golgi membrane-ER membrane, no gene assigned.
- phosphatidylethanolamine (1-16:1, 2-16:1) [vacuolar membrane] ⇌ phosphatidylethanolamine (1-16:1, 2-16:1) [endoplasmic reticulum membrane]. phosphatidylethanolamine (1-16:1, 2-16:1) transport, vacuolar membrane-ER membrane, no gene assigned.
- phosphatidylethanolamine (1-16:1, 2-16:1) [endoplasmic reticulum membrane] ⇌ phosphatidylethanolamine (1-16:1, 2-16:1) [cell envelope]. phosphatidylethanolamine (1-16:1, 2-16:1) transport, ER membrane-cell envelope, no gene assigned.
- phosphatidylethanolamine (1-18:0, 2-16:1) [mitochondrial membrane] ⇌ phosphatidylethanolamine (1-18:0, 2-16:1) [endoplasmic reticulum membrane]. phosphatidylethanolamine (1-18:0, 2-16:1) transport, mitochondrial membrane-ER membrane, no gene assigned.
- phosphatidylethanolamine (1-18:0, 2-16:1) [endoplasmic reticulum membrane] ⇌ phosphatidylethanolamine (1-18:0, 2-16:1) [lipid particle]. phosphatidylethanolamine (1-18:0, 2-16:1) transport, ER membrane-lipid particle, no gene assigned.
- phosphatidylethanolamine (1-18:0, 2-16:1) [Golgi membrane] ⇌ phosphatidylethanolamine (1-18:0, 2-16:1) [endoplasmic reticulum membrane]. phosphatidylethanolamine (1-18:0, 2-16:1) transport, Golgi membrane-ER membrane, no gene assigned.
- phosphatidylethanolamine (1-18:0, 2-16:1) [vacuolar membrane] ⇌ phosphatidylethanolamine (1-18:0, 2-16:1) [endoplasmic reticulum membrane]. phosphatidylethanolamine (1-18:0, 2-16:1) transport, vacuolar membrane-ER membrane, no gene assigned.
- phosphatidylethanolamine (1-18:0, 2-16:1) [endoplasmic reticulum membrane] ⇌ phosphatidylethanolamine (1-18:0, 2-16:1) [cell envelope]. phosphatidylethanolamine (1-18:0, 2-16:1) transport, ER membrane-cell envelope, no gene assigned.
- phosphatidylethanolamine (1-18:1, 2-16:1) [mitochondrial membrane] ⇌ phosphatidylethanolamine (1-18:1, 2-16:1) [endoplasmic reticulum membrane]. phosphatidylethanolamine (1-18:1, 2-16:1) transport, mitochondrial membrane-ER membrane, no gene assigned.
- phosphatidylethanolamine (1-18:1, 2-16:1) [endoplasmic reticulum membrane] ⇌ phosphatidylethanolamine (1-18:1, 2-16:1) [lipid particle]. phosphatidylethanolamine (1-18:1, 2-16:1) transport, ER membrane-lipid particle, no gene assigned.
- phosphatidylethanolamine (1-18:1, 2-16:1) [Golgi membrane] ⇌ phosphatidylethanolamine (1-18:1, 2-16:1) [endoplasmic reticulum membrane]. phosphatidylethanolamine (1-18:1, 2-16:1) transport, Golgi membrane-ER membrane, no gene assigned.
- phosphatidylethanolamine (1-18:1, 2-16:1) [vacuolar membrane] ⇌ phosphatidylethanolamine (1-18:1, 2-16:1) [endoplasmic reticulum membrane]. phosphatidylethanolamine (1-18:1, 2-16:1) transport, vacuolar membrane-ER membrane, no gene assigned.
- phosphatidylethanolamine (1-18:1, 2-16:1) [endoplasmic reticulum membrane] ⇌ phosphatidylethanolamine (1-18:1, 2-16:1) [cell envelope]. phosphatidylethanolamine (1-18:1, 2-16:1) transport, ER membrane-cell envelope, no gene assigned.
- phosphatidylethanolamine (1-16:0, 2-18:1) [mitochondrial membrane] ⇌ phosphatidylethanolamine (1-16:0, 2-18:1) [endoplasmic reticulum membrane]. phosphatidylethanolamine (1-16:0, 2-18:1) transport, mitochondrial membrane-ER membrane, no gene assigned.
- phosphatidylethanolamine (1-16:0, 2-18:1) [endoplasmic reticulum membrane] ⇌ phosphatidylethanolamine (1-16:0, 2-18:1) [lipid particle]. phosphatidylethanolamine (1-16:0, 2-18:1) transport, ER membrane-lipid particle, no gene assigned.
- phosphatidylethanolamine (1-16:0, 2-18:1) [Golgi membrane] ⇌ phosphatidylethanolamine (1-16:0, 2-18:1) [endoplasmic reticulum membrane]. phosphatidylethanolamine (1-16:0, 2-18:1) transport, Golgi membrane-ER membrane, no gene assigned.
- phosphatidylethanolamine (1-16:0, 2-18:1) [vacuolar membrane] ⇌ phosphatidylethanolamine (1-16:0, 2-18:1) [endoplasmic reticulum membrane]. phosphatidylethanolamine (1-16:0, 2-18:1) transport, vacuolar membrane-ER membrane, no gene assigned.
- phosphatidylethanolamine (1-16:0, 2-18:1) [endoplasmic reticulum membrane] ⇌ phosphatidylethanolamine (1-16:0, 2-18:1) [cell envelope]. phosphatidylethanolamine (1-16:0, 2-18:1) transport, ER membrane-cell envelope, no gene assigned.
- phosphatidylethanolamine (1-16:1, 2-18:1) [mitochondrial membrane] ⇌ phosphatidylethanolamine (1-16:1, 2-18:1) [endoplasmic reticulum membrane]. phosphatidylethanolamine (1-16:1, 2-18:1) transport, mitochondrial membrane-ER membrane, no gene assigned.
- phosphatidylethanolamine (1-16:1, 2-18:1) [endoplasmic reticulum membrane] ⇌ phosphatidylethanolamine (1-16:1, 2-18:1) [lipid particle]. phosphatidylethanolamine (1-16:1, 2-18:1) transport, ER membrane-lipid particle, no gene assigned.
- phosphatidylethanolamine (1-16:1, 2-18:1) [Golgi membrane] ⇌ phosphatidylethanolamine (1-16:1, 2-18:1) [endoplasmic reticulum membrane]. phosphatidylethanolamine (1-16:1, 2-18:1) transport, Golgi membrane-ER membrane, no gene assigned.
- phosphatidylethanolamine (1-16:1, 2-18:1) [vacuolar membrane] ⇌ phosphatidylethanolamine (1-16:1, 2-18:1) [endoplasmic reticulum membrane]. phosphatidylethanolamine (1-16:1, 2-18:1) transport, vacuolar membrane-ER membrane, no gene assigned.
- phosphatidylethanolamine (1-16:1, 2-18:1) [endoplasmic reticulum membrane] ⇌ phosphatidylethanolamine (1-16:1, 2-18:1) [cell envelope]. phosphatidylethanolamine (1-16:1, 2-18:1) transport, ER membrane-cell envelope, no gene assigned.
- phosphatidylethanolamine (1-18:0, 2-18:1) [mitochondrial membrane] ⇌ phosphatidylethanolamine (1-18:0, 2-18:1) [endoplasmic reticulum membrane]. phosphatidylethanolamine (1-18:0, 2-18:1) transport, mitochondrial membrane-ER membrane, no gene assigned.
- phosphatidylethanolamine (1-18:0, 2-18:1) [endoplasmic reticulum membrane] ⇌ phosphatidylethanolamine (1-18:0, 2-18:1) [lipid particle]. phosphatidylethanolamine (1-18:0, 2-18:1) transport, ER membrane-lipid particle, no gene assigned.
- phosphatidylethanolamine (1-18:0, 2-18:1) [Golgi membrane] ⇌ phosphatidylethanolamine (1-18:0, 2-18:1) [endoplasmic reticulum membrane]. phosphatidylethanolamine (1-18:0, 2-18:1) transport, Golgi membrane-ER membrane, no gene assigned.
- phosphatidylethanolamine (1-18:0, 2-18:1) [vacuolar membrane] ⇌ phosphatidylethanolamine (1-18:0, 2-18:1) [endoplasmic reticulum membrane]. phosphatidylethanolamine (1-18:0, 2-18:1) transport, vacuolar membrane-ER membrane, no gene assigned.
- phosphatidylethanolamine (1-18:0, 2-18:1) [endoplasmic reticulum membrane] ⇌ phosphatidylethanolamine (1-18:0, 2-18:1) [cell envelope]. phosphatidylethanolamine (1-18:0, 2-18:1) transport, ER membrane-cell envelope, no gene assigned.
- phosphatidylethanolamine (1-18:1, 2-18:1) [mitochondrial membrane] ⇌ phosphatidylethanolamine (1-18:1, 2-18:1) [endoplasmic reticulum membrane]. phosphatidylethanolamine (1-18:1, 2-18:1) transport, mitochondrial membrane-ER membrane, no gene assigned.
- phosphatidylethanolamine (1-18:1, 2-18:1) [endoplasmic reticulum membrane] ⇌ phosphatidylethanolamine (1-18:1, 2-18:1) [lipid particle]. phosphatidylethanolamine (1-18:1, 2-18:1) transport, ER membrane-lipid particle, no gene assigned.
- phosphatidylethanolamine (1-18:1, 2-18:1) [Golgi membrane] ⇌ phosphatidylethanolamine (1-18:1, 2-18:1) [endoplasmic reticulum membrane]. phosphatidylethanolamine (1-18:1, 2-18:1) transport, Golgi membrane-ER membrane, no gene assigned.
- phosphatidylethanolamine (1-18:1, 2-18:1) [vacuolar membrane] ⇌ phosphatidylethanolamine (1-18:1, 2-18:1) [endoplasmic reticulum membrane]. phosphatidylethanolamine (1-18:1, 2-18:1) transport, vacuolar membrane-ER membrane, no gene assigned.
- phosphatidylethanolamine (1-18:1, 2-18:1) [endoplasmic reticulum membrane] ⇌ phosphatidylethanolamine (1-18:1, 2-18:1) [cell envelope]. phosphatidylethanolamine (1-18:1, 2-18:1) transport, ER membrane-cell envelope, no gene assigned.
- phosphatidylcholine (1-16:0, 2-16:1) [endoplasmic reticulum membrane] ⇌ phosphatidylcholine (1-16:0, 2-16:1) [mitochondrial membrane]. phosphatidylcholine (1-16:0, 2-16:1) transport, ER membrane-mitochondrial membrane, no gene assigned.
- phosphatidylcholine (1-16:1, 2-16:1) [endoplasmic reticulum membrane] ⇌ phosphatidylcholine (1-16:1, 2-16:1) [mitochondrial membrane]. phosphatidylcholine (1-16:1, 2-16:1) transport, ER membrane-mitochondrial membrane, no gene assigned.
- phosphatidylcholine (1-18:0, 2-16:1) [endoplasmic reticulum membrane] ⇌ phosphatidylcholine (1-18:0, 2-16:1) [mitochondrial membrane]. phosphatidylcholine (1-18:0, 2-16:1) transport, ER membrane-mitochondrial membrane, no gene assigned.
- phosphatidylcholine (1-18:1, 2-16:1) [endoplasmic reticulum membrane] ⇌ phosphatidylcholine (1-18:1, 2-16:1) [mitochondrial membrane]. phosphatidylcholine (1-18:1, 2-16:1) transport, ER membrane-mitochondrial membrane, no gene assigned.
- phosphatidylcholine (1-16:0, 2-18:1) [endoplasmic reticulum membrane] ⇌ phosphatidylcholine (1-16:0, 2-18:1) [mitochondrial membrane]. phosphatidylcholine (1-16:0, 2-18:1) transport, ER membrane-mitochondrial membrane, no gene assigned.
- phosphatidylcholine (1-16:1, 2-18:1) [endoplasmic reticulum membrane] ⇌ phosphatidylcholine (1-16:1, 2-18:1) [mitochondrial membrane]. phosphatidylcholine (1-16:1, 2-18:1) transport, ER membrane-mitochondrial membrane, no gene assigned.
- phosphatidylcholine (1-18:0, 2-18:1) [endoplasmic reticulum membrane] ⇌ phosphatidylcholine (1-18:0, 2-18:1) [mitochondrial membrane]. phosphatidylcholine (1-18:0, 2-18:1) transport, ER membrane-mitochondrial membrane, no gene assigned.
- phosphatidylcholine (1-18:1, 2-18:1) [endoplasmic reticulum membrane] ⇌ phosphatidylcholine (1-18:1, 2-18:1) [mitochondrial membrane]. phosphatidylcholine (1-18:1, 2-18:1) transport, ER membrane-mitochondrial membrane, no gene assigned.
- phosphatidyl-L-serine (1-16:0, 2-16:1) [endoplasmic reticulum membrane] ⇌ phosphatidyl-L-serine (1-16:0, 2-16:1) [Golgi membrane]. phosphatidyl-L-serine (1-16:0, 2-16:1) transport, ER membrane-Golgi membrane, no gene assigned.
- phosphatidyl-L-serine (1-16:1, 2-16:1) [endoplasmic reticulum membrane] ⇌ phosphatidyl-L-serine (1-16:1, 2-16:1) [Golgi membrane]. phosphatidyl-L-serine (1-16:1, 2-16:1) transport, ER membrane-Golgi membrane, no gene assigned.
- phosphatidyl-L-serine (1-18:0, 2-16:1) [endoplasmic reticulum membrane] ⇌ phosphatidyl-L-serine (1-18:0, 2-16:1) [Golgi membrane]. phosphatidyl-L-serine (1-18:0, 2-16:1) transport, ER membrane-Golgi membrane, no gene assigned.
- phosphatidyl-L-serine (1-18:1, 2-16:1) [endoplasmic reticulum membrane] ⇌ phosphatidyl-L-serine (1-18:1, 2-16:1) [Golgi membrane]. phosphatidyl-L-serine (1-18:1, 2-16:1) transport, ER membrane-Golgi membrane, no gene assigned.
- phosphatidyl-L-serine (1-16:0, 2-18:1) [endoplasmic reticulum membrane] ⇌ phosphatidyl-L-serine (1-16:0, 2-18:1) [Golgi membrane]. phosphatidyl-L-serine (1-16:0, 2-18:1) transport, ER membrane-Golgi membrane, no gene assigned.
- phosphatidyl-L-serine (1-16:1, 2-18:1) [endoplasmic reticulum membrane] ⇌ phosphatidyl-L-serine (1-16:1, 2-18:1) [Golgi membrane]. phosphatidyl-L-serine (1-16:1, 2-18:1) transport, ER membrane-Golgi membrane, no gene assigned.
- phosphatidyl-L-serine (1-18:0, 2-18:1) [endoplasmic reticulum membrane] ⇌ phosphatidyl-L-serine (1-18:0, 2-18:1) [Golgi membrane]. phosphatidyl-L-serine (1-18:0, 2-18:1) transport, ER membrane-Golgi membrane, no gene assigned.